Reaction mechanisms for the APE1 and NEIL2-PNKP pathways
Perturbation of base excision repair sensitizes breast cancer cells to APOBEC3 deaminase-mediated mutations. Birong Shen, et al. eLife. 2020;9:e51605. PMC6961979, SF4_2

Glycosylase UDG removes U and generates an AP site on U/G mismatch (only top strand is shown). For the APE1 pathway, APE1 hydrolyzes the deoxyribose-phosphate backbone and generates a 5’-deoxyribophosphate (5’dRP) and a 3’-hydroxyl (3’OH). DNA Polymerase β (Polβ) adds a C to the 3’OH and removes the 5’dRP. For the NEIL2-PNKP pathway, NEIL2 catalyzes β,δ-elimination step by step at the AP site and generates a 5’-phosphate (5’P) and a 3’P. PNKP phosphatase hydrolyzes 3’P to generate a 3’OH primer for Polβ.

Text mining of the figure suggests these Mus musculus genes: Arp, ap, oh, Neil2, Pnkp
